Hypothesis that vascular endothelial growth factor (VEGF) may promote T cell exhaustion and therefore Demodex proliferation, by analogy with what happens with tumors
The Pathogenic Role of Demodex Mites in Rosacea: A Potential Therapeutic Target Already in Erythematotelangiectatic Rosacea?. Fabienne M. N. Forton. Dermatol Ther (Heidelb). 2020 Dec;10(6):1229-1253. PMC7649190, F2

Schematic of hypothesis that vascular endothelial growth factor (VEGF) may promote T cell exhaustion and therefore Demodex proliferation, by analogy with what happens with tumors. This figure assembles information from tumor pathology, from studies on Demodex and rosacea, and from the hypothesis formulated in Fig. . In tumor pathology, it is known that tumors secrete VEGF, which favors their development through its pro-angiogenic properties, but also by favoring T cell exhaustion: when VEGF is bound by the VEGF receptor (VEGF-R2) present on CD8+ cytotoxic T lymphocytes, inhibitory receptors, such as programmed cell death 1 (PD-1), cytotoxic T lymphocyte antigen (CTLA-4), T cell immunoglobulin and mucin 3 domain (TIM-3), or lymphocyte activation gene 3 protein (LAG-3), are expressed on the lymphocyte surface []. When these receptors bind to their ligands, expressed by the tumors, this causes loss of lymphocyte function, with accumulation of regulatory T cells, reflecting T cell exhaustion []. In the skin, VEGF is produced by keratinocytes and fibroblasts under ultraviolet (UV) B induction [, ] and is increased in the dermis in rosacea, both in erythematotelangiectatic rosacea (ETR) and papulopustular rosacea (PPR) []. VEGF may play the same role in rosacea as in tumor pathology and collaborate with the tolerogenic dendritic cells to induce T cell exhaustion. The PD-1 receptor, induced on the effector T cell surface by its synapse with VEGF, binds to the programmed death ligand 1 (PD-L1), expressed on the surface of tolerogenic dendritic cells: this synapse then causes a loss of T cell function []. Tolerogenic dendritic cells may be induced by the mite (Fig. ), thymic stromal lymphopoietin (TSLP) [], vitamin D3 (1,25 D3) and/or glucocorticoids [, ], and production is also favored by VEGF []. The Demodex mite activates a Toll-like receptor 2 (TLR2) pathway immune response [], which induces increased production of the cathelicidin peptide, LL-37, and subsequent angiogenesis and inflammation [, ]. As LL-37 stimulates the activity of endothelial cells after UV exposure and may lead to increased sensitivity to UVB radiation [, ], theoretically, Demodex mites may also contribute to a higher sensitivity of the skin to UVB. This suggests a vicious circle that includes mite proliferation, TLR2, LL-37, sensitivity to UVB, and VEGF, providing a physiopathogenic link between ETR and PPR

Candidate Homo sapiens genes, from OCR of the figure and alias matching: TLR2, TSLP, LAG3
